# Cytochrome c oxidase (complex IV)
Organism: Saccharomyces cerevisiae S288C
Source: CYC2008 curated catalogue

Subunits:
1. COX1
2. COX12
3. COX13
4. COX2
5. COX3
6. COX4
7. COX5A
8. COX6
9. COX7
10. COX8
11. COX9

Method: Co-purification
References: PMID 7851399